L-arginine biosynthesis in Psychromonas ingrahamii (strain DSM 17664 / CCUG 51855 / 37)

Class: Amino-acid biosynthesis

Regulator: Arginine repressor, gene argR (Ping_0295), UniProt A1SRP6
  Location: Cytoplasm
  Function: Regulates arginine biosynthesis genes.

Sub-pathway: L-arginine from L-ornithine and carbamoyl phosphate
Step 2 of 3: Argininosuccinate synthase, gene argG (Ping_0231), UniProt A1SRI3, EC 6.3.4.5
  L-citrulline + L-aspartate + ATP = 2-(N(omega)-L-arginino)succinate + AMP + diphosphate + H(+) [RHEA:10932]
  Location: Cytoplasm
  Evidence for the pathway: by sequence model

Sub-pathway: N(2)-acetyl-L-ornithine from L-glutamate
Step 2 of 4: Acetylglutamate kinase, gene argB (Ping_0229), UniProt A1SRI1, EC 2.7.2.8
  N-acetyl-L-glutamate + ATP = N-acetyl-L-glutamyl 5-phosphate + ADP [RHEA:14629]
  Location: Cytoplasm
  Evidence for the pathway: by sequence model
